Potential mechanism of combinatory synergism between three methods of immune checkpoint blockade
Targeting the indoleamine 2,3-dioxygenase pathway in cancer. Yong Wha Moon, et al. J Immunother Cancer. 2015;3:51. PMC4678703, F2

Potential mechanism of combinatory synergism between three methods of immune checkpoint blockade. PD-1 or CTLA4 signaling inhibits proliferation of effector T cells. In addition, some studies have suggested that Tregs are also partly activated by PD-1 or CTLA4 signaling []. IDO signaling induces tumor immune tolerance by both suppressing effector T cells and activating Tregs. Therefore, if PD-1 or CTLA-4 signaling blockade is combined with an IDO inhibitor, effector T cells may be further activated and Tregs may be further suppressed. The result could be more effective reversal of immune tolerance and enhanced anti-tumor immune response. APC, antigen-presenting cell; PD-1, programmed cell death-1; PD-L1, programmed cell death-ligand 1; CTLA4, cytotoxic T-lymphocyte-associated protein 4; B7-1/2, peripheral membrane proteins found on activated APCs

Candidate Homo sapiens genes, from OCR of the figure and alias matching: CD86, APC, PDCD1, CTLA4, CD80, IDO1, CD274
